Candidate Homo sapiens genes, from OCR of the figure and alias matching: APC, CAT, LRP6, LRP5

Caption: The canonical Wnt pathway. (Left) In the absence of extracellular Wnt ligands, the transmembrane receptors Frizzled (FZ) and the coreceptors LDL (low-density lipoprotein) receptor related protein 5/6 (LRP 5/6) are unable to associate at the plasma membrane, yielding an “off” state of the pathway. During this off state, β-catenin (β-Cat) is mainly found at cell-cell adhesion complexes, bridging together the intercellular adhesion molecule E-Cadherin (E-cad) and the actin cytoskeleton via interaction with α-catenin (α-Cat). In the cytoplasm, β-catenin is rapidly targeted for proteasomal degradation by the so-called “destruction complex”, which is composed by adenomatous polyposis coli (APC), axin, casein kinase 1 (CK1) and glycogen synthase kinase 3β (GSK3β). The targeting of β-catenin for degradation is based on sequential phosphorylation by CK1 and GSK3β. In these conditions, β-catenin cannot translocate to the nucleus, and the transcription of the target genes is repressed by GROUCHO, which is bound to the TCF/LEF promoters. (Right) Secreted Wnt ligands, such as Wnt3a, are recognized by both FZ and LRP5/6, switching “on” the pathway. The destruction complex is then recruited to the plasma membrane via interaction with the FZ receptor, allowing the cytoplasmic accumulation of β-catenin, which is now available for translocation to the nucleus, where it binds the TCF/LEF promoter by displacing GROUCHO, allowing the transcription of Wnt target genes. Particularly, in oral carcinogenesis, this pathway is “switched on” by the increased secretion of Wnt3a, stabilization of β-catenin and the expression of target genes such as cyclin D1 and survivin (see main text for details).
Paper: Wnt/β-Catenin Signaling in Oral Carcinogenesis. Montserrat Reyes, et al. Int J Mol Sci. 2020 Jul;21(13):4682. PMC7369957, F1
Pathway figure: Canonical Wnt pathway
